# Itgad+Itgb2
Organism: Mus musculus

Receptors in cell-cell communication lists:
1. Icam1 (Intercellular adhesion molecule 1): listed by Baccin 2020; membrane ligand; curators' verdict: correct; PMID 16988024